Pyridoxal 5'-phosphate salvage in Acidiphilium cryptum (strain JF-5)

Class: Cofactor metabolism

Sub-pathway: pyridoxal 5'-phosphate from pyridoxamine 5'-phosphate
Step 1 of 1: Pyridoxine/pyridoxamine 5'-phosphate oxidase, gene pdxH (Acry_0829), UniProt A5FWR6, EC 1.4.3.5
  pyridoxamine 5'-phosphate + O2 + H2O = pyridoxal 5'-phosphate + H2O2 + NH4(+) [RHEA:15817]
  pyridoxine 5'-phosphate + O2 = pyridoxal 5'-phosphate + H2O2 [RHEA:15149]
  Cofactors: FMN
  Evidence for the pathway: by sequence model

Sub-pathway: pyridoxal 5'-phosphate from pyridoxine 5'-phosphate
Step 1 of 1: Pyridoxine/pyridoxamine 5'-phosphate oxidase, gene pdxH (Acry_0829), UniProt A5FWR6, EC 1.4.3.5
  pyridoxamine 5'-phosphate + O2 + H2O = pyridoxal 5'-phosphate + H2O2 + NH4(+) [RHEA:15817]
  pyridoxine 5'-phosphate + O2 = pyridoxal 5'-phosphate + H2O2 [RHEA:15149]
  Cofactors: FMN
  Function: Catalyzes the oxidation of either pyridoxine 5'-phosphate (PNP) or pyridoxamine 5'-phosphate (PMP) into pyridoxal 5'-phosphate (PLP).
  Evidence for the pathway: by sequence model
